RHO
Organism: Homo sapiens
Identifier: P08100
Protein name: Rhodopsin

Regulation collected from pathway and interaction resources:
- GRK1 (Rhodopsin kinase GRK1) activates (majority of sources) or inhibits RHO [HINT, HPRD, HPRD-phos, NCI-PID, PhosphoPoint, PhosphoSite, Reactome, SIGNOR, Wang, iPTMnet, phosphoELM; PMID 11498053, 11910029, 8617805, 9099669, 9169442, 3014340]
- PRKCA (Protein kinase C alpha type) acts on RHO [HINT, HPRD, HPRD-phos, PhosphoPoint, PhosphoSite, SIGNOR, iPTMnet, phosphoELM; PMID 11498053, 11910029, 8617805, 9099669, 12809555]
- GRK5 (G protein-coupled receptor kinase 5) acts on RHO [HINT, HPRD, PhosphoPoint; PMID 8144599, 8288567]
- DAAM1 (Disheveled-associated activator of morphogenesis 1) activates RHO [SPIKE; PMID 18162551]
- GRK2 (G protein-coupled receptor kinase 2) acts on RHO [HPRD, PhosphoPoint; PMID 10722682]
- GRK6 (G protein-coupled receptor kinase 6) acts on RHO [HPRD, PhosphoPoint; PMID 8366096]
- NFIC (Nuclear factor 1 C-type) acts on RHO [SPIKE; PMID 11333267]
- PPP2CA (Serine/threonine-protein phosphatase 2A catalytic subunit alpha isoform) acts on RHO [DEPOD, HPRD; PMID 8617805]
- PPP2CB (Serine/threonine-protein phosphatase 2A catalytic subunit beta isoform) acts on RHO [DEPOD; PMID 8617805]
- SAG (S-arrestin) inhibits RHO [HPRD, KEGG; PMID 1917988]
- Signalling regulators without a cited paper, each activates RHO: GPR160 [Wang]
- Signalling regulators without a cited paper, each inhibits RHO: GRK7 [KEGG, Reactome]; MKNK2 [KEGG]
- NRL (Neural retina-specific leucine zipper protein) activates (majority of sources) or inhibits RHO [ExTRI, GEREDB, NTNU.Curated, PAZAR, SIGNOR, TRRUST, DoRothEA confidence A; PMID 11328746, 11477108, 12566383, 15277472, 15328344, 17141759, 17653056, 17656371, 20551322, 22354990, 24301678, 24499263, 8552602, 8939891, 9931337]
- CRX (Cone-rod homeobox protein) activates (majority of sources) or inhibits RHO [ExTRI, NTNU.Curated, SIGNOR, TRRUST, DoRothEA confidence D; PMID 11007889, 12566383, 15277472, 17141759, 17653056, 18854042, 24301678, 24499263]
- KLF15 (Krueppel-like factor 15) represses transcription of RHO [ExTRI, SIGNOR, TRRUST, DoRothEA confidence D; PMID 15277472, 15963234]
- MEF2C (Myocyte-specific enhancer factor 2C) represses transcription of RHO [ExTRI, Pavlidis2021; PMID 21715356, 21849497]
- NR2E3 (Photoreceptor-specific nuclear receptor) induces transcription of RHO [ExTRI, TRRUST, DoRothEA confidence D; PMID 19898638, 20551322]
- HMGA2 (High mobility group protein HMGI-C) induces transcription of RHO [ExTRI, GEREDB, NTNU.Curated; PMID 15755872]
- NONO (Non-POU domain-containing octamer-binding protein) induces transcription of RHO [ExTRI, NTNU.Curated; PMID 24301678]
- SOX2 (Transcription factor SOX-2) represses transcription of RHO [ReMap, TRRUST, DoRothEA confidence A; PMID 20739473]
- SP1 (Transcription factor Sp1) induces transcription of RHO [GEREDB, SIGNOR; PMID 15781457]
- SP4 (Transcription factor Sp4) induces transcription of RHO [SIGNOR; PMID 15781457]
- hsa-miR-21 targets the mRNA of RHO [miRTarBase; PMID 23446999]
- Phosphorylation at Ser334 by GRK1 [HPRD, KEA, NCI-PID, Reactome, SIGNOR, phosphoELM; PMID 11498053, 11910029, 8617805, 9099669, 3014340]; PRKCA [HPRD, KEA, SIGNOR, phosphoELM; PMID 11498053, 11910029, 8617805, 9099669, 12809555]
- Phosphorylation at Thr336 by PRKCA [HPRD, KEA, SIGNOR; PMID 9099669]
- Phosphorylation at Ser338 by GRK1 [HPRD, KEA, Reactome, SIGNOR, phosphoELM; PMID 11498053, 11910029, 8617805]; PRKCA [KEA, SIGNOR; PMID 12809555, 11910029, 9099669]
- Phosphorylation at Thr340 by GRK1 [KEA, NCI-PID; PMID 9169442, 3014340]
- Phosphorylation at Ser343 by GRK1 [HPRD, KEA, NCI-PID, Reactome, SIGNOR, phosphoELM; PMID 11498053, 11910029, 8617805, 9169442, 3014340]; PRKCA [SIGNOR; PMID 11910029, 9099669]

Intercellular roles and location: cell surface, extracellular, intracellular, plasma membrane transmembrane, receptor, transmembrane